Reaction: UDP + 1-16:0-2-18:2-digalactosyldiacylglycerol = UDP-alpha-D-galactose + 1-(9Z,12Z,15Z)-octadecatrienoyl-2-(7Z,10Z,13Z)-hexadecatrienoyl-3-O-(beta-D-galactosyl)-sn-glycerol
Not balanced or not checked.
Compounds:
- UDP (MNXM1102128; chebi:58223), C9H11N2O12P2, charge -3, SMILES O=C1C=CN([C@@H]2O[C@H](COP(=O)([O-])OP(=O)([O-])[O-])[C@@H](O)[C@H]2O)C(=O)N1
- 1-16:0-2-18:2-digalactosyldiacylglycerol (MNXM13868; metacycM:CPD-8163), C49H88O15, charge 0, SMILES CCCCC/C=C\C/C=C\CCCCCCCC(=O)O[C@H](COC(=O)CCCCCCCCCCCCCCC)CO[C@@H]1O[C@H](CO[C@@H]2O[C@H](CO)[C@H](O)[C@H](O)[C@H]2O)[C@H](O)[C@H](O)[C@H]1O
- UDP-alpha-D-galactose (MNXM1104754; chebi:66914), C15H22N2O17P2, charge -2, SMILES O=C1C=CN([C@@H]2O[C@H](COP(=O)([O-])OP(=O)([O-])O[C@H]3O[C@H](CO)[C@H](O)[C@H](O)[C@H]3O)[C@@H](O)[C@H]2O)C(=O)N1
- 1-(9Z,12Z,15Z)-octadecatrienoyl-2-(7Z,10Z,13Z)-hexadecatrienoyl-3-O-(beta-D-galactosyl)-sn-glycerol (MNXM62079; chebi:90552), C43H70O10, charge 0, SMILES CC/C=C\C/C=C\C/C=C\CCCCCCCC(=O)OC[C@H](CO[C@@H]1O[C@H](CO)[C@H](O)[C@H](O)[C@H]1O)OC(=O)CCCCC/C=C\C/C=C\C/C=C\CC

The same reaction in each source database:
- ModelSEED: UDP-galactose + 8 H+ + 1-(9Z,12Z,15Z-octadecatrienoyl)-2-(7Z,10Z,13Z-hexadecatrienoyl)-3-O-beta-D-galactosyl-sn-glycerol = UDP + 1-16:0-2-18:2-digalactosyldiacylglycerol

Names: Digalactosyldiacylglycerol synthase; RXN-1225.c.chlamyexp.CPD-2190_CPD-8163; digalactosyldiacylglycerol synthase
EC numbers: 2.4.1.241 (digalactosyldiacylglycerol synthase)
Source identifiers: ModelSEED rxn38929
MetaNetX MNXR182619
